5-methoxycarbonylmethyl-2-thiouridine-tRNA biosynthesis in Saccharomyces cerevisiae (strain ATCC 204508 / S288c) (Baker's yeast)

Class: tRNA modification

Member: Elongator complex protein 2, gene ELP2 (YGR200C), UniProt P42935
  Location: Cytoplasm. Nucleus
  Function: Component of the elongator complex, a multiprotein complex which is required for multiple tRNA modifications, including mcm5U (5-methoxycarbonylmethyl uridine), mcm5s2U (5-methoxycarbonylmethyl-2-thiouridine), and ncm5U (5-carbamoylmethyl uridine) (PubMed:15769872, PubMed:18755837, PubMed:31309145). The elongator complex catalyzes formation of carboxymethyluridine in the wobble base at position 34 in tRNAs (PubMed:29332244). It functions as a gamma-toxin target (TOT); disruption of the complex confers resistance to Kluyveromyces lactis toxin zymocin (pGKL1 killer toxin) (PubMed:11296232). May also be involved in sensitivity to Pichia inositovora toxin (PubMed:13680368). ELP2 binds to microtubules (PubMed:25960406). Independently, ELP2 may be involved in polarized exocytosis (PubMed:15138274, PubMed:15780940).
  Evidence for the pathway: experimental (PMID:15769872, PMID:18755837)
Member: Elongator complex protein 3, gene ELP3 (YPL086C), UniProt Q02908, EC 2.3.1.311
  uridine(34) in tRNA + acetyl-CoA + S-adenosyl-L-methionine + H2O => 5-(carboxymethyl)uridine(34) in tRNA + 5'-deoxyadenosine + L-methionine + CoA + 2 H(+) [RHEA:61020]
  Cofactors: [4Fe-4S] cluster
  Location: Cytoplasm. Nucleus
  Function: Catalytic tRNA acetyltransferase subunit of the elongator complex which is required for multiple tRNA modifications, including mcm5U (5-methoxycarbonylmethyl uridine), mcm5s2U (5-methoxycarbonylmethyl-2-thiouridine), and ncm5U (5-carbamoylmethyl uridine) (PubMed:15769872, PubMed:17018299, PubMed:18755837, PubMed:21912530, PubMed:31309145). In the elongator complex, acts as a tRNA uridine(34) acetyltransferase, which mediates formation of carboxymethyluridine in the wobble base at position 34 in tRNAs (By similarity). The complex functions as a gamma-toxin target (TOT); disruption of the complex confers resistance to Kluyveromyces lactis toxin zymocin (pGKL1 killer toxin) (PubMed:11296232). May also be involved in sensitivity to Pichia inositovora toxin (PubMed:13680368). Independently, ELP3 may be involved in polarized exocytosis (PubMed:15780940).
  Evidence for the pathway: experimental (PMID:15769872, PMID:17018299, PMID:21912530)
Member: Elongator complex protein 4, gene ELP4 (YPL101W), UniProt Q02884
  Location: Cytoplasm. Nucleus
  Function: Component of the elongator complex, a multiprotein complex which is required for multiple tRNA modifications, including mcm5U (5-methoxycarbonylmethyl uridine), mcm5s2U (5-methoxycarbonylmethyl-2-thiouridine), and ncm5U (5-carbamoylmethyl uridine) (PubMed:15769872, PubMed:18755837). The elongator complex catalyzes formation of carboxymethyluridine in the wobble base at position 34 in tRNAs (PubMed:29332244). It functions as a gamma-toxin target (TOT); disruption of the complex confers resistance to Kluyveromyces lactis toxin zymocin (pGKL1 killer toxin) (PubMed:11296232). May also be involved in sensitivity to Pichia inositovora toxin (PubMed:13680368).
  Evidence for the pathway: experimental (PMID:15769872, PMID:18755837)
Member: Elongator complex protein 6, gene ELP6 (YMR312W), UniProt Q04868
  Location: Cytoplasm. Nucleus
  Function: Component of the elongator complex which is required for multiple tRNA modifications, including mcm5U (5-methoxycarbonylmethyl uridine), mcm5s2U (5-methoxycarbonylmethyl-2-thiouridine), and ncm5U (5-carbamoylmethyl uridine) (PubMed:15769872, PubMed:18755837). The elongator complex catalyzes formation of carboxymethyluridine in the wobble base at position 34 in tRNAs (PubMed:29332244). It functions as a gamma-toxin target (TOT); disruption of the complex confers resistance to Kluyveromyces lactis toxin zymocin (pGKL1 killer toxin) (PubMed:11296232). May also be involved in sensitivity to Pichia inositovora toxin (PubMed:13680368).
  Evidence for the pathway: experimental (PMID:15769872, PMID:18755837)
Member: Elongator complex protein 5, gene IKI1 (YHR187W), UniProt P38874
  Location: Cytoplasm. Nucleus
  Function: Component of the elongator complex which is required for multiple tRNA modifications, including mcm5U (5-methoxycarbonylmethyl uridine), mcm5s2U (5-methoxycarbonylmethyl-2-thiouridine), and ncm5U (5-carbamoylmethyl uridine) (PubMed:15769872). The elongator complex catalyzes formation of carboxymethyluridine in the wobble base at position 34 in tRNAs (PubMed:29332244). It functions as a gamma-toxin target (TOT); disruption of the complex confers resistance to Kluyveromyces lactis toxin zymocin (pGKL1 killer toxin) (PubMed:11296232). May also be involved in sensitivity to Pichia inositovora toxin.
  Evidence for the pathway: experimental (PMID:15769872)
Member: Elongator complex protein 1, gene IKI3 (YLR384C), UniProt Q06706
  Location: Cytoplasm. Nucleus
  Function: Component of the elongator complex which is required for multiple tRNA modifications, including mcm5U (5-methoxycarbonylmethyl uridine), mcm5s2U (5-methoxycarbonylmethyl-2-thiouridine), and ncm5U (5-carbamoylmethyl uridine) (PubMed:15769872, PubMed:18755837, PubMed:25569479, PubMed:31309145). The elongator complex catalyzes formation of carboxymethyluridine in the wobble base at position 34 in tRNAs (PubMed:29332244). Functions as a gamma-toxin target (TOT); disruption of the complex confers resistance to Kluyveromyces lactis toxin zymocin (pGKL1 killer toxin) (PubMed:12424236). May also be involved in sensitivity to Pichia inositovora toxin (PubMed:13680368). ELP1/IKI3 binds to tRNA, mediating interaction of the elongator complex with tRNA (PubMed:24750273). Independently, may be involved in polarized exocytosis (PubMed:15780940).
  Evidence for the pathway: experimental (PMID:15769872, PMID:18755837)
Member: Cytoplasmic tRNA 2-thiolation protein 2, gene NCS2 (YNL119W), UniProt P53923
  Location: Cytoplasm
  Function: Plays a central role in 2-thiolation of mcm(5)S(2)U at tRNA wobble positions of tRNA(Lys), tRNA(Glu) and tRNA(Gln). May act by forming a heterodimer with NCS6 that ligates sulfur from thiocarboxylated URM1 onto the uridine of tRNAs at wobble position. Prior mcm(5) tRNA modification by the elongator complex is required for 2-thiolation. May also be involved in protein urmylation and in invasive and pseudohyphal growth. Inhibits replication of Brome mosaic virus.
  Evidence for the pathway: by sequence model
Member: Cytoplasmic tRNA 2-thiolation protein 1, gene NCS6 (YGL211W), UniProt P53088, EC 2.7.7.-
  Location: Cytoplasm. Mitochondrion
  Function: Plays a central role in 2-thiolation of mcm(5)S(2)U at tRNA wobble positions of tRNA(Lys), tRNA(Glu) and tRNA(Gln). Directly binds tRNAs and probably acts by catalyzing adenylation of tRNAs, an intermediate required for 2-thiolation. It is unclear whether it acts as a sulfurtransferase that transfers sulfur from thiocarboxylated URM1 onto the uridine of tRNAs at wobble position. Prior mcm(5) tRNA modification by the elongator complex is required for 2-thiolation. May also be involved in protein urmylation. May also be involved in protein urmylation and in invasive and pseudohyphal growth.
  Evidence for the pathway: by sequence model
Member: Adenylyltransferase and sulfurtransferase UBA4, gene UBA4 (YHR111W), UniProt P38820, EC 2.7.7.-, 2.8.1.-
  Cofactors: Zn(2+)
  Location: Cytoplasm, cytosol
  Function: Plays a central role in 2-thiolation of mcm(5)S(2)U at tRNA wobble positions of cytosolic tRNA(Lys), tRNA(Glu) and tRNA(Gln). Acts by mediating the C-terminal thiocarboxylation of sulfur carrier URM1. Its N-terminus first activates URM1 as acyl-adenylates (-COAMP), then the persulfide sulfur on the catalytic cysteine is transferred to URM1 to form thiocarboxylation (-COSH) of its C-terminus. The reaction probably involves hydrogen sulfide that is generated from the persulfide intermediate and that acts as a nucleophile towards URM1. Subsequently, a transient disulfide bond is formed. Does not use thiosulfate as sulfur donor; NFS1 probably acting as a sulfur donor for thiocarboxylation reactions. Prior mcm(5) tRNA modification by the elongator complex is required for 2-thiolation. May also be involved in protein urmylation.
  Evidence for the pathway: by sequence model
Member: Ubiquitin-related modifier 1, gene URM1 (YIL008W), UniProt P40554
  Location: Cytoplasm. Nucleus
  Function: Acts as a sulfur carrier required for 2-thiolation of mcm(5)S(2)U at tRNA wobble positions of cytosolic tRNA(Lys), tRNA(Glu) and tRNA(Gln). Serves as sulfur donor in tRNA 2-thiolation reaction by being thiocarboxylated (-COSH) at its C-terminus by the MOCS3 homolog UBA4. The sulfur is then transferred to tRNA to form 2-thiolation of mcm(5)S(2)U. Prior mcm(5) tRNA modification by the elongator complex is required for 2-thiolation (By similarity) (PubMed:18664566, PubMed:18755837, PubMed:19017811, PubMed:19145231, PubMed:19151091). Also acts as a ubiquitin-like protein (UBL) that is covalently conjugated via an isopeptide bond to lysine residues of target proteins such as AHP1 (PubMed:10713047, PubMed:14551258, PubMed:14555475, PubMed:21209336, PubMed:32004955). Conjugation does not depend on the canonical cascade of E2 ubiquitin-conjugating enzymes and/or E3 ligases. The conjugation reaction requires a thiocarboxylated C-terminus of URM1 and a peroxidatic cysteine in the target protein, as the sulfur atom of the URM1 thiocarboxyl group is transferred to redox-active cysteine residues in the target protein (PubMed:36102610). Oxidative stress specifically induces the formation of UBL-protein conjugates (PubMed:21209336). Covalent modification with URM1 promotes the phase separation of a wide range of proteins into condensates like stress granules (PubMed:38942013). Indirectly involved in regulation of budding and haploid invasive growth (PubMed:14551258).
  Evidence for the pathway: by sequence model
